Relations of Homo sapiens TMEM106B in Comparative Toxicogenomics Database, through Pathway Commons
Gene-to-gene relations here were derived automatically, often by joining two papers through a shared chemical. They need not mean that one gene acts on the other.

TMEM106B has its expression controlled by NOG [PMID 27188386].
TMEM106B is affected by 2,3,7,8-tetrachlorodibenzodioxine [PMID 22298810]; 2-methylcholine [PMID 21179406]; Copper [PMID 20971185]; Delta(9)-tetrahydrocannabinol [PMID 16597638]; FR900359 [PMID 37730182]; N(alpha)-methyl-L-tryptophan [PMID 31054353]; Zinc deficiency [PMID 22171008]; aflatoxin B1 [PMID 27153756]; aflatoxin M1 [PMID 30928695]; all-trans-retinoic acid [PMID 21934132, 33167477]; aristolochic acid A [PMID 33212167]; benzo[a]pyrene [PMID 27901495]; benzo[a]pyrene diol epoxide I [PMID 20018196]; butanal [PMID 26079696]; caffeine [PMID 35688186]; calcitriol [PMID 21592394]; clorgyline [PMID 19691856]; coumestrol [PMID 19167446]; dicrotophos [PMID 28302478]; dorsomorphin [PMID 27188386]; doxorubicin [PMID 29803840]; hydrogen peroxide [PMID 18951874]; ketoconazole [PMID 36621641]; mercury dichloride [PMID 27188386]; ribonucleotide.
TMEM106B is affected by silicon dioxide [PMID 25895662]; tebuconazole [PMID 30458266]; testosterone [PMID 21592394]; theophylline [PMID 18951874]; titanium dioxide [PMID 24023007]; trichostatin A [PMID 24935251]; valproic acid [PMID 23179753, 24935251, 25192806, 25979313, 26272509, 27188386 and 1 more]; vorinostat [PMID 27188386].